Category: Neonatal myoblast cells
Organism: Homo sapiens
Source: Vesiclepedia, tissue

Members (895):
AARS1, ABCC1, ABCE1, ABI1, ABI3BP, ACAT2, ACLY, ACOT7, ACSL4, ACTB, ACTC1, ACTN1, ACTN4, ACTR1A, ACTR2, ACTR3, ADAM10, ADD1, ADD3, ADGRE5, ADGRL2, ADH5, AHCY, AHNAK, AIMP2, AK1, AKAP12, AKR1A1, AKR1B1, AKR1C1, ALCAM, ALDH1A1, ALDOA, ALPL, ANKRD13A, ANO6, ANO9, ANPEP, ANXA1, ANXA11, ANXA13, ANXA2, ANXA4, ANXA5, ANXA6, ANXA7, AP1B1, AP2A1, AP2A2, AP2B1
AP2M1, AP3D1, APMAP, APOE, APPL2, ARCN1, ARF1, ARF4, ARF6, ARHGAP1, ARHGDIA, ARL1, ARL3, ARL6IP5, ARL8B, ARPC1A, ARPC1B, ARPC2, ARPC3, ARPC4, ARPC5, ASNS, ASPH, ATIC, ATL3, ATP1A1, ATP1B1, ATP1B3, ATP2A2, ATP2B1, ATP2B4, ATP5F1A, ATP5F1B, ATP6V1A, ATP6V1B2, ATP6V1E1, ATP6V1H, B2M, B4GALT1, BANF1, BASP1, BCAT1, BSG, BST1, BTN2A1, BZW1, CAB39, CACNA2D1, CALD1, CALHM5
CALM1, CALM2, CALM3, CALR, CALU, CAMK2D, CAND1, CANX, CAP1, CAP2, CAPN1, CAPN2, CAPN5, CAPNS1, CAPZA1, CAPZA2, CAPZB, CASK, CAV1, CAV2, CAVIN1, CBR1, CCM2, CCNY, CCT2, CCT3, CCT4, CCT5, CCT6A, CCT7, CCT8, CD109, CD151, CD274, CD276, CD44, CD59, CD63, CD81, CD82, CD9, CD99, CDC42, CDH11, CDH13, CDH2, CFL1, CFL2, CHMP2A, CHMP4B
CHP1, CKAP4, CKB, CLDN11, CLIC1, CLIC4, CLTA, CLTC, CLU, CMPK1, CNDP2, CNN2, CNP, COMT, COPA, COPB1, COPB2, COPG1, CORO1C, COTL1, CPNE1, CPNE3, CRIP2, CRYAB, CS, CSE1L, CSNK2A2, CSPG4, CSRP1, CSRP2, CSTB, CTNNA1, CTNNA2, CTNNB1, CTNND1, CTPS1, CTSD, CUL3, CUTA, CYB5R1, CYB5R3, CYFIP1, CYRIB, DAAM1, DAB2, DAG1, DARS1, DBI, DBN1, DCBLD2
DCD, DCTN1, DCTN2, DDAH2, DDOST, DDX1, DDX17, DDX3X, DES, DHX9, DIAPH1, DLG1, DNAJA1, DNAJA2, DNAJB4, DNAJC5, DNASE1L1, DNM1L, DNM2, DOCK10, DPP4, DPYSL2, DSP, DSTN, DYNC1H1, DYNC1I2, DYSF, ECE1, EEF1A1, EEF1B2, EEF1G, EEF2, EGFR, EHD1, EHD2, EHD4, EIF1, EIF2S1, EIF2S3, EIF3A, EIF3C, EIF3H, EIF3I, EIF3M, EIF4A1, EIF4G1, EIF5, EIF5A, ELOC, ENAH
ENG, ENO1, ENO2, ENPP1, EPB41L2, EPB41L3, EPHA2, EPHB2, EPHB3, EPRS1, ERBIN, ERGIC1, ERP29, ERP44, ESD, ESYT1, EVA1A, EVA1B, EZR, F3, F5, FAM234A, FAP, FARP1, FAS, FASN, FAT1, FERMT2, FHL2, FKBP10, FLNA, FLNB, FLNC, FLOT1, FLOT2, FMNL1, FMNL2, FMNL3, FN1, FSCN1, FTL, G3BP1, G6PD, GANAB, GAPDH, GARS1, GART, GBE1, GCN1, GDI1
GDI2, GFPT1, GGT5, GIPC1, GJA1, GLIPR1, GLIPR2, GLO1, GLRX3, GLS, GNA11, GNA13, GNAI1, GNAI2, GNAI3, GNAQ, GNAS, GNB1, GNB2, GNB4, GNG12, GNG5, GPC1, GPC6, GPI, GPRC5B, GRHPR, GSN, GSPT1, GSTO1, GSTP1, GYG1, GYS1, H1-2, H1-5, H2AC18, H2AC4, H2BC3, H3-3A, H3C11, H4C4, HAS1, HBA2, HBB, HBE1, HEBP1, HEG1, HINT1, HK1, HLA-A
HNRNPA1, HNRNPA2B1, HNRNPAB, HNRNPD, HNRNPDL, HNRNPH1, HNRNPK, HNRNPR, HNRNPU, HPCAL1, HRAS, HRNR, HSP90AA1, HSP90AB1, HSP90B1, HSPA1A, HSPA1B, HSPA4, HSPA5, HSPA8, HSPA9, HSPB1, HSPB6, HSPBP1, HSPD1, HSPE1, HSPG2, HUWE1, HYCC1, HYOU1, IARS1, ICAM1, IDH1, IDH2, IGSF8, ILF3, ILK, IMPDH2, IPO5, IPO7, IQGAP1, IST1, ITCH, ITGA1, ITGA11, ITGA2, ITGA3, ITGA4, ITGA5, ITGA6
ITGA7, ITGAV, ITGB1, ITGB3, ITGB5, KANK2, KARS1, KAT6A, KHDRBS1, KIF5B, KLC1, KPNA4, KPNB1, LAMP1, LAMP2, LAMTOR3, LAP3, LARS1, LDHA, LDHB, LGALS1, LGALS3BP, LIN7C, LMAN1, LMNA, LMO7, LPAR1, LRP1, LRRC17, LRRC32, LRRC59, MACROH2A1, MAGED2, MAP1B, MAP4K4, MAPK1, MARCKS, MARCKSL1, MARS1, MCAM, MDH1, MDH2, MFGE8, MICAL1, MIF, MMP14, MOXD1, MPZL1, MRC2, MRGPRF
MSN, MTAP, MTHFD1, MUC16, MVP, MXRA8, MYADM, MYH10, MYH11, MYH9, MYL12A, MYL6, MYL9, MYO1B, MYO1C, MYO1D, MYO1E, MYOF, NAGK, NANS, NAP1L1, NAP1L4, NAPA, NARS1, NCAM1, NCKAP1, NCSTN, NDRG1, NECTIN2, NEFH, NEFM, NEK7, NES, NGFR, NIBAN1, NIBAN2, NME1, NME2, NNMT, NOTCH2, NPEPPS, NPM1, NPTN, NQO1, NRAS, NRP1, NT5E, NUDCD2, NUTF2, OLA1
OTUB1, OXSR1, P4HA1, P4HA2, P4HB, PA2G4, PABPC1, PACSIN2, PAFAH1B1, PAFAH1B2, PAICS, PALLD, PARK7, PARVA, PBXIP1, PCBP1, PCBP2, PCDHGB1, PDCD10, PDCD6, PDCD6IP, PDGFRB, PDIA3, PDIA4, PDIA6, PDLIM5, PDLIM7, PEA15, PEBP1, PEF1, PFKL, PFKM, PFKP, PFN1, PFN2, PGAM1, PGD, PGK1, PGLS, PGM1, PGM3, PGRMC1, PGRMC2, PHB2, PHGDH, PI4KA, PICALM, PKM, PLAUR, PLEC
PLIN3, PLOD1, PLOD2, PLOD3, PLPBP, PLS3, PLSCR3, PLXNA1, PLXNA4, PLXNB2, PLXND1, PNP, PODXL, PPA1, PPIA, PPIB, PPP1CA, PPP1R12A, PPP1R7, PPP2R1A, PRAG1, PRDX1, PRDX2, PRDX4, PRDX5, PRDX6, PRKAR1A, PRKCA, PRKDC, PRNP, PRPS1, PRRC2B, PSAT1, PSD3, PSMA1, PSMA2, PSMA4, PSMA5, PSMA6, PSMB1, PSMB2, PSMB5, PSMB7, PSMC1, PSMC2, PSMC3, PSMC4, PSMC5, PSMC6, PSMD1
PSMD11, PSMD12, PSMD13, PSMD14, PSMD2, PSMD3, PSMD6, PSME2, PTGES3, PTGFRN, PTK7, PTPRG, PTPRK, PURA, PURB, PVR, PYGB, PYGL, QARS1, QSOX1, RAB10, RAB11B, RAB13, RAB14, RAB1A, RAB1B, RAB21, RAB23, RAB2A, RAB35, RAB3B, RAB5C, RAB6A, RAB7A, RAB8A, RAB8B, RAC1, RACK1, RAD23B, RALA, RALB, RAN, RAP1A, RAP1B, RAP1GDS1, RAP2B, RARS1, RBBP4, RCN1, RDX
RECK, RFTN1, RHOA, RHOC, RHOG, RNH1, RNPEP, ROCK1, RP2, RPL10, RPL10A, RPL11, RPL12, RPL13, RPL13A, RPL14, RPL15, RPL17, RPL18, RPL18A, RPL19, RPL21, RPL22, RPL23, RPL24, RPL27, RPL27A, RPL28, RPL3, RPL30, RPL31, RPL32, RPL35A, RPL36, RPL4, RPL5, RPL6, RPL7, RPL7A, RPL8, RPL9P8, RPLP0, RPLP1, RPLP2, RPN1, RPN2, RPS10, RPS11, RPS12, RPS13
RPS14, RPS15, RPS15A, RPS16, RPS17, RPS18, RPS19, RPS2, RPS20, RPS23, RPS24, RPS27L, RPS28, RPS3, RPS3A, RPS4X, RPS5, RPS6, RPS7, RPS8, RPS9, RPSA, RRAS, RRAS2, RSU1, RTCB, RTN4, RUVBL1, RUVBL2, S100A10, S100A11, S100A13, S100A16, S100A4, S100A6, S100A7, SALL2, SAR1A, SARS1, SCARB2, SCRIB, SCRN1, SCUBE3, SDC2, SDCBP, SEC23A, SEC31A, SEPTIN11, SEPTIN2, SEPTIN7
SEPTIN9, SERPINH1, SFPQ, SGCD, SH3BGRL3, SH3GL1, SHMT2, SLC16A1, SLC16A3, SLC1A4, SLC1A5, SLC25A6, SLC29A1, SLC2A1, SLC2A14, SLC3A2, SLC44A1, SLC44A2, SLC4A7, SLC6A6, SLC7A1, SLC7A5, SNAP23, SNAP91, SND1, SNRPD1, SNTB1, SOD1, SPTAN1, SPTBN1, SRGAP2, SRGN, SRI, SRR, SSB, SSR4, STAT1, STIP1, STK26, STOM, STRAP, STX4, STXBP3, SURF4, SYNCRIP, TAGLN, TAGLN2, TAOK1, TARS1, TCP1
TENM3, TENM4, TFRC, TGFB1I1, TGM2, THBS1, THY1, TJP1, TKT, TLN1, TLN2, TMED10, TMED2, TMED9, TMOD3, TMSB4X, TNFAIP2, TNPO1, TNS1, TOLLIP, TPBG, TPI1, TPM1, TPM4, TPR, TPT1, TRIM25, TRIM28, TRIM72, TRIO, TRIP10, TSG101, TSPAN14, TSPAN4, TSPAN6, TSPAN9, TTN, TUBA1A, TUBA1B, TUBB, TUBB2A, TUBB3, TUBB4A, TUBB4B, TUBB6, TWF1, TWF2, TXN, TXNDC5, TXNRD1
UAP1, UBA1, UBE2L3, UBE2N, UBE2V2, UCHL1, UGDH, UGGT1, UGP2, UPF1, USO1, USP5, USP9X, UTRN, VAMP2, VAMP3, VASP, VAT1, VBP1, VCL, VCP, VDAC1, VDAC2, VIM, VPS28, VPS35, VPS37B, WARS1, WASF2, WDR1, XPO1, XPOT, XRCC6, YARS1, YBX1, YBX3, YES1, YKT6, YWHAB, YWHAE, YWHAG, YWHAH, YWHAQ, YWHAZ, ZYX